Neuro-immunology and novel pharmacological frontiers
Navigating the New Therapeutic Landscape: Innovative Strategies for Overcoming Resistance and Degeneration. Hyun-Jeong Ko, et al. Biomol Ther (Seoul). 2026 Jan 1;34(1). PMC12782856, F3

Neuro-immunology and novel pharmacological frontiers. This schematic illustrates the evolving understanding of neuro-immune interactions (Vol. 34, No. 1). (A) The neuro-immune landscape and targeted interventions. Adaptive immune cells infiltrate the Alzheimer’s disease (AD) brain, where Ahn and Shin (2026) propose strategies to balance their dual roles in neuroprotection and neurodegeneration. Concurrently, the kynurenine–aryl hydrocarbon receptor (AhR) axis drives neuroinflammation, a pathway targeted by the novel modulator SB5794 (Cha et al., 2026). (B) Future horizon: The gut–immune–brain axis. Emerging research highlights how gut metabolites regulate this tripartite communication, shaping the future of neuro-immunological therapeutics (BBB, blood–brain barrier; AhR, aryl hydrocarbon receptor)
